MNXR176991: RXN-7719.c

Reaction: NADH + H(+) + BCAA-dehydrogenase-lipoyl = BCAA-dehydrogenase-DH-lipoyl + NAD(+)
Mass and charge balanced.
Compounds:
- NADH (MNXM10; chebi:57945), C21H27N7O14P2, charge -2, SMILES NC(=O)C1=CN([C@@H]2O[C@H](COP(=O)([O-])OP(=O)([O-])OC[C@H]3O[C@@H](N4C=NC5=C4N=CN=C5N)[C@H](O)[C@@H]3O)[C@@H](O)[C@H]2O)C=CC1
- H(+) (MNXM1; mnx:PROTON), H, charge 1, SMILES [H+]
- BCAA-dehydrogenase-lipoyl (MNXM727568; seedM:cpd22419), C15H27N2O2S2*2, charge 1, SMILES [*]CC(=O)[C@H](CCCCNC(=O)CCCC[C@H]1CCSS1)[NH2+][*]
- BCAA-dehydrogenase-DH-lipoyl (MNXM727565; seedM:cpd22418), C15H29N2O2S2*2, charge 1, SMILES [*]CC(=O)[C@H](CCCCNC(=O)CCCCC(S)CCS)[NH2+][*]
- NAD(+) (MNXM8; chebi:57540), C21H26N7O14P2, charge -1, SMILES NC(=O)C1=CC=C[N+]([C@@H]2O[C@H](COP(=O)([O-])OP(=O)([O-])OC[C@H]3O[C@@H](N4C=NC5=C4N=CN=C5N)[C@H](O)[C@@H]3O)[C@@H](O)[C@H]2O)=C1
EC numbers: 1.8.1.4 (dihydrolipoyl dehydrogenase)

The same reaction in each source database:
- ModelSEED rxn24412 (RXN-7719.c): NAD + BCAA-dehydrogenase-DH-lipoyl = NADH + H+ + BCAA-dehydrogenase-lipoyl
- ModelSEED rxn28362 (RXN-7719.d): NAD + BCAA-dehydrogenase-DH-lipoyl = NADH + H+ + BCAA-dehydrogenase-lipoyl
- ModelSEED rxn28363 (RXN-7719.m): NAD + BCAA-dehydrogenase-DH-lipoyl = NADH + H+ + BCAA-dehydrogenase-lipoyl
- ModelSEED rxn38436 (RXN-7719.r): NAD + BCAA-dehydrogenase-DH-lipoyl = NADH + H+ + BCAA-dehydrogenase-lipoyl
